Automatic matches of the figure's words to Homo sapiens gene names (unchecked): AZU1, HDLBP, SLBP, STAM2, HEBP1, TP53, TP63, TP73, EIF4EBP1, EIF4E, EIF4E2, EIF4E3

Caption: Model for hyperglycemia-induced 4E-BP1 O-GlcNAcylation and truncation. Under diabetic conditions, a combination of hyperglycemia and hypoinsulinemia produce increased 4E-BP1 binding to eIF4E to inhibit the translation of mRNAs through a cap-dependent process. Hyperglycemia-driven increased flux through the hexosamine biosynthetic pathway (HBP) leads to O-GlcNAcylation of numerous proteins. Repressed insulin-signaling occurs in response to both hypoinsulinemia and O-GlcNAcylation of IRS-1 and Akt, leading to reduced phosphorylation of 4E-BP1 by the mTORC1 signaling pathway. Hypophosphorylated 4E-BP1 binds strongly to eIF4E, whereas phosphorylation leads to dissociation. Reductions in 4E-BP1 phosphorylation are associated with increased 4E-BP1 O-GlcNAcylation, which enhances the interaction of 4E-BP1 with eIF4E independent of the phosphorylation state. In addition, O-GlcNAcylation of p53 blocks its proteasomal degradation, potentially increasing p53-mediated truncation of 4E-BP1. Truncated 4E-BP1 is almost completely unphosphorylated and interacts strongly with eIF4E. Although phosphorylation of 4E-BP1 inhibits its truncation, it is possible that O-GlcNAcylation may serve a role in directly promoting truncation, thereby further enhancing its interaction with eIF4E (dashed line).
Paper: Hyperglycemia-Induced O-GlcNAcylation and Truncation of 4E-BP1 Protein in Liver of a Mouse Model of Type 1 Diabetes. Michael D. Dennis, et al. J Biol Chem. 2011 Sep 30;286(39):34286-34297. PMC3190771, F8
Pathway figure: Model for hyperglycemia-induced 4E-BP1 O-GlcNAcylation and truncation
